GTO3 (SGD:S000004863)
Organism: Saccharomyces cerevisiae S288C
Type: Gene Ontology causal activity model

Annotated activities:
- GTO3 has glutathione transferase activity [direct assay: PMID 16709151]
- GTO3 acts in glutathione metabolic process [sequence similarity: PMID 16709151]
Other statements:
- GTO3 (located in cytoplasm) [direct assay: PMID 16936141]